Cardiac muscle regeneration enabled by hapln1b Drer
Organism: Danio rerio
Type: Gene Ontology causal activity model
Gene products: hapln1b

Activities:
1. activity of hapln1b [PMID 35652354]
   is causally upstream of or within cardiac muscle tissue regeneration [PMID 35652354]